Negative regulation of cytokine production involved in inflammatory response via STAT3 by CHRNA7 in macrophages (Human).
GO-CAM causal activity model. Organism: Homo sapiens.
Gene products: CHRNA7, JAK2, STAT3, ZFP36

Activities:
1. transmembrane signaling receptor activity, enabled by CHRNA7 [direct assay: PMID 16968406]
   input: JAK2 [PMID 16968406]
   occurs in: plasma membrane (part of macrophage) [PMID 16968406]
   part of: negative regulation of cytokine production involved in inflammatory response [PMID 16968406]
   small-molecule activator (+): nicotine
   directly positively regulates (+) step 2 (JAK2 non-membrane spanning protein tyrosine kinase activity) [sequence similarity: GO_REF:0000024]
2. non-membrane spanning protein tyrosine kinase activity, enabled by JAK2 [direct assay: PMID 15690087]
   input: STAT3 [GO_REF:0000024]
   occurs in: cytosol (part of macrophage) [GO_REF:0000033]
   part of: negative regulation of cytokine production involved in inflammatory response [GO_REF:0000024]
   directly positively regulates (+) step 3 (STAT3 DNA-binding transcription factor activity, RNA polymerase II-specific) [sequence similarity: GO_REF:0000024]
3. DNA-binding transcription factor activity, RNA polymerase II-specific, enabled by STAT3 [direct assay: PMID 17344214]
   input: ZFP36 [PMID 21606497]
   occurs in: cytoplasm (part of macrophage) [PMID 12743296]
   part of: negative regulation of cytokine production involved in inflammatory response [GO_REF:0000024]
   indirectly positively regulates (+) step 4 (ZFP36 protein-RNA sequence-specific adaptor activity) [direct assay: PMID 17344214]
4. protein-RNA sequence-specific adaptor activity, enabled by ZFP36 [direct assay: PMID 12748283]
   occurs in: cytoplasm (part of macrophage) [PMID 14766228]
   part of: negative regulation of 3'-UTR-mediated mRNA stabilization (part of negative regulation of cytokine production involved in inflammatory response) [PMID 21606497]